psicose
Homo sapiens, Comparative Toxicogenomics Database, MeSH C003243

Interactions in context:
- psicose inhibits the reaction [Glucose results in increased expression of CCL2 mRNA] (PMID 17655880)
- psicose inhibits the reaction [Glucose results in increased expression of CCL2 protein] (PMID 17655880)

Effects on cell and tissue processes:
- [sodium arsenite affects carbohydrate metabolic process] which results in decreased abundance of psicose, in Hep G2 Cells (PMID 38734222)
